# Fur regulon

Organism: Geobacter lovleyi SZ
Source: RegPrecise 3
Regulator type: Transcription factor
Regulation mode: repressor (activator)
Size: 11 genes in 3 operons
Method: comparative genomics reconstruction; positions are relative to the first gene's start codon

Regulated operons:
Operon feoB1-Gura_3000-ideR
  Site: GTGAAAATGGTTTTCAA at -33 (score 5.6)
  feoB1 (Glov_2467): Ferrous iron transport protein B
  Gura_3000 (Glov_2466): hypothetical protein
  ideR (Glov_2465): iron (metal) dependent repressor, DtxR family
Operon fur
  Site: CTGAAAATCGTTTTCAG at -79 (score 5.3)
  fur (Glov_2468): Ferric uptake regulation protein FUR
Operon PF10087-Glov_1789-Glov_1782-feoA1-feoA2-feoB2-Ppro_0794
  Site: ATGATATCGATTTTCAT at -37 (score 5.2)
  PF10087 (Glov_1790): hypothetical protein
  Glov_1789: hypothetical protein
  Glov_1782 (Glov_1788): hypothetical protein
  feoA1 (Glov_1787): Ferrous iron transport protein A
  feoA2 (Glov_1786): Ferrous iron transport protein A
  feoB2 (Glov_1785): Ferrous iron transport protein B
  Ppro_0794 (Glov_1784): hypothetical protein

Biological process: Iron homeostasis
Effector: Iron ion, (Fe2+)
Regulator family: FUR
Regulator locus tag: Glov_2468
Regulog: Fur - Desulfuromonadales
